# Larotrectinib sulfate (JAN/USAN)
KEGG drug D11138
Also called: Vitrakvi (TN)

Properties
- Formula: C21H22F2N6O2. H2SO4
- Exact mass: 526.1446
- Mol weight: 526.52

Efficacy
- Antineoplastic, Tropomyosin receptor kinase inhibitor

Diseases
- Solid tumors (NTRK gene fusion positive)

Targets
- NTRK

Pathways of the targets
- Neurotrophin signaling pathway (hsa04722)
- Pathways in cancer (hsa05200)

Networks
- ERK signaling (cancer) (nt06210)

Metabolism
- Enzyme: CYP3A

Class
- Antineoplastic
- DG01918  Tyrosine kinase inhibitor
- Metabolizing enzyme substrate
- DG01633  CYP3A/CYP3A4 substrate

Classification
- Anatomical Therapeutic Chemical (ATC) classification > L ANTINEOPLASTIC AND IMMUNOMODULATING AGENTS > L01 ANTINEOPLASTIC AGENTS > L01E PROTEIN KINASE INHIBITORS > L01EX Other protein kinase inhibitors > L01EX12 Larotrectinib
- USP drug classification > Antineoplastics > Molecular Target Inhibitors > Tropomyocin Receptor Kinase Inhibitors > Larotrectinib
- Therapeutic category of drugs in Japan > 4  Agents affecting cellular function > 42  Antineoplastics > 429  Miscellaneous > 4291  Other Antitumors
- Drug groups > Antineoplastic > DG01918  Tyrosine kinase inhibitor > DG02923  Larotrectinib
- Drug groups > Metabolizing enzyme substrate > DG01633  CYP3A/CYP3A4 substrate > DG02923  Larotrectinib
- Target-based classification of drugs > Protein kinases > Receptor tyrosine kinases (RTK) > TRK family > NTRK
- New drug approvals in the USA [br08319.html] > New molecular entities and new therapeutic biological products
- New drug approvals in Europe [br08329.html] > European public assessment reports (EPAR) authorised medicine
- New drug approvals in Japan [br08318.html] > Drugs with new active ingredients
- New drug approvals in the USA, Europe and Japan [br08328.html] > Approval dates by FDA, EMA and PMDA
- Drug metabolizing enzymes and transporters [br08309.html] > Drug metabolizing enzymes
- Pharmacogenomic biomarkers [br08341.html] > Somatic variations in targeted cancer therapies

Comment
- Treatment of TRK positive tumors
- Therapeutic category: 4291
- ATC code: L01EX12
- Chemical structure group: DG02923
- Product (DG02923): D11138<JP/US>

Cross-references
- CAS: 1223405-08-0
- PubChem: 376219062
